Lipid IV(A) biosynthesis in Laribacter hongkongensis (strain HLHK9)

Class: Glycolipid biosynthesis

Sub-pathway: lipid IV(A) from (3R)-3-hydroxytetradecanoyl-[acyl-carrier-protein] and UDP-N-acetyl-alpha-D-glucosamine
Step 2 of 6: UDP-3-O-acyl-N-acetylglucosamine deacetylase, gene lpxC (LHK_03049), UniProt C1D5L0, EC 3.5.1.108
  a UDP-3-O-[(3R)-3-hydroxyacyl]-N-acetyl-alpha-D-glucosamine + H2O = a UDP-3-O-[(3R)-3-hydroxyacyl]-alpha-D-glucosamine + acetate [RHEA:67816]
  Cofactors: Zn(2+)
  Evidence for the pathway: by sequence model
Step 4 of 6: UDP-2,3-diacylglucosamine hydrolase, gene lpxH (LHK_01229), UniProt C1D6W3, EC 3.6.1.54
  UDP-2-N,3-O-bis[(3R)-3-hydroxytetradecanoyl]-alpha-D-glucosamine + H2O = 2-N,3-O-bis[(3R)-3-hydroxytetradecanoyl]-alpha-D-glucosaminyl 1-phosphate + UMP + 2 H(+) [RHEA:25213]
  Cofactors: Mn(2+)
  Location: Cell inner membrane; Peripheral membrane protein; Cytoplasmic side
  Function: Hydrolyzes the pyrophosphate bond of UDP-2,3-diacylglucosamine to yield 2,3-diacylglucosamine 1-phosphate (lipid X) and UMP by catalyzing the attack of water at the alpha-P atom. Involved in the biosynthesis of lipid A, a phosphorylated glycolipid that anchors the lipopolysaccharide to the outer membrane of the cell.
  Evidence for the pathway: by sequence model
